Wortmannin
Sus scrofa, Comparative Toxicogenomics Database, MeSH D000077191

Wortmannin results in decreased phosphorylation of protein:
- RPS6 (PMID 31400776)

Interactions in context:
- Wortmannin inhibits the reaction [sodium arsenite results in increased phosphorylation of AKT1 protein] (PMID 16239170)
- Wortmannin inhibits the reaction [S-Nitrosoglutathione results in increased expression of HIF1A protein] (PMID 11514583)
- Wortmannin inhibits the reaction [TNF protein results in increased expression of HIF1A protein] (PMID 11514583)
- Wortmannin inhibits the reaction [sodium arsenite results in increased phosphorylation of NOS3 protein] (PMID 16239170)
- Wortmannin promotes the reaction [Ivermectin results in decreased phosphorylation of RPS6 protein] (PMID 31400776)

Effects on cell and tissue processes:
- Wortmannin promotes the reaction [Ivermectin results in decreased activation of protein kinase B activity], in Trophoblasts, Cells, Cultured (PMID 31400776)
- Wortmannin promotes the reaction [Ivermectin results in decreased activation of protein kinase B activity], in Uterus, Epithelial Cells, Cells, Cultured (PMID 31400776)
- Wortmannin results in decreased activation of protein kinase B activity, in Trophoblasts, Cells, Cultured (PMID 31400776)
- Wortmannin results in decreased activation of protein kinase B activity, in Uterus, Epithelial Cells, Cells, Cultured (PMID 31400776)
- Wortmannin inhibits the reaction [Ivermectin results in increased negative regulation of cell population proliferation], in Trophoblasts, Cells, Cultured (PMID 31400776)
- Wortmannin inhibits the reaction [Ivermectin results in increased negative regulation of cell population proliferation], in Uterus, Epithelial Cells, Cells, Cultured (PMID 31400776)
